Pathway: glycerophospholipid metabolism
Organism: Streptococcus thermophilus (strain ATCC BAA-250 / LMG 18311)

Class: Membrane lipid metabolism

Member: Glycerol-3-phosphate dehydrogenase [NAD(P)+], gene gpsA (stu1832), UniProt Q5M2J1, EC 1.1.1.94
  dihydroxyacetone phosphate + NADH + H(+) => sn-glycerol 3-phosphate + NAD(+) [RHEA:11092]
  dihydroxyacetone phosphate + NADPH + H(+) => sn-glycerol 3-phosphate + NADP(+) [RHEA:11096]
  Location: Cytoplasm
  Function: Catalyzes the reduction of the glycolytic intermediate dihydroxyacetone phosphate (DHAP) to sn-glycerol 3-phosphate (G3P), the key precursor for phospholipid synthesis.
  Evidence for the pathway: by sequence model
